Left side:
- 3',5'-cyclic GMP [3',5'-cyclic GMP(1−)] (inside): CHEBI:57746; formula C10H11N5O7P, charge -1; SMILES Nc1nc2c(ncn2[C@@H]2O[C@@H]3COP(=O)([O-])O[C@H]3[C@H]2O)c(=O)[nH]1
- ATP [ATP(4−)]: CHEBI:30616; formula C10H12N5O13P3, charge -4; SMILES Nc1ncnc2c1ncn2[C@@H]1O[C@H](COP(=O)([O-])OP(=O)([O-])OP(=O)([O-])[O-])[C@@H](O)[C@H]1O
- H2O [water]: CHEBI:15377; formula H2O, charge 0; SMILES O
Right side:
- 3',5'-cyclic GMP [3',5'-cyclic GMP(1−)] (outside): CHEBI:57746; formula C10H11N5O7P, charge -1; SMILES Nc1nc2c(ncn2[C@@H]2O[C@@H]3COP(=O)([O-])O[C@H]3[C@H]2O)c(=O)[nH]1
- ADP [ADP(3−)]: CHEBI:456216; formula C10H12N5O10P2, charge -3; SMILES Nc1ncnc2c1ncn2[C@@H]1O[C@H](COP(=O)([O-])OP(=O)([O-])[O-])[C@@H](O)[C@H]1O
- phosphate [hydrogenphosphate]: CHEBI:43474; formula HO4P, charge -2; SMILES O=P([O-])([O-])O
- H(+) [hydron]: CHEBI:15378; formula H, charge 1; SMILES [H+]
Reaction SMILES (left to right): NC1=NC2=C(N=CN2[C@@H]2O[C@@H]3COP(=O)([O-])O[C@H]3[C@H]2O)C(=O)N1.NC1=NC=NC2=C1N=CN2[C@@H]1O[C@H](COP(=O)([O-])OP(=O)([O-])OP(=O)([O-])[O-])[C@@H](O)[C@H]1O.[H]O[H]>>NC1=NC2=C(N=CN2[C@@H]2O[C@@H]3COP(=O)([O-])O[C@H]3[C@H]2O)C(=O)N1.NC1=NC=NC2=C1N=CN2[C@@H]1O[C@H](COP(=O)([O-])OP(=O)([O-])[O-])[C@@H](O)[C@H]1O.O=P([O-])([O-])O.[H+]
Status: approved, transport across a membrane, chemically balanced.

Enzymes curated in Swiss-Prot (9 proteins, 5 organisms):
- Homo sapiens (Human): ABCC4, ATP-binding cassette sub-family C member 4 (O15439; physiological direction left-to-right; experimental; PMID:11856762, PMID:15454390); ABCC5, ATP-binding cassette sub-family C member 5 (O15440; physiological direction left-to-right; experimental; PMID:10893247, PMID:12637526, PMID:12695538); ABCC11, ATP-binding cassette sub-family C member 11 (Q96J66; physiological direction left-to-right; experimental; PMID:12764137, PMID:15537867)
- Mus musculus (Mouse): Abcc4, ATP-binding cassette sub-family C member 4 (E9Q236; physiological direction left-to-right; by similarity); Abcc5, ATP-binding cassette sub-family C member 5 (Q9R1X5; physiological direction left-to-right; experimental; PMID:17229149)
- Bos taurus (Bovine): ABCC4, ATP-binding cassette sub-family C member 4 (A0AAA9T569; by similarity)
- Drosophila melanogaster (Fruit fly): w, Protein white (P10090; curator inference; PMID:18310115)
- Rattus norvegicus (Rat): Abcc4, ATP-binding cassette subfamily C member 4 (F1M3J4; physiological direction left-to-right; by similarity); Abcc5, ATP-binding cassette sub-family C member 5 (Q9QYM0; physiological direction left-to-right; by similarity)

Literature: PMID:15537867, PMID:12764137, PMID:10893247

These participants make up RHEA:66188: 3',5'-cyclic GMP(in) + ATP + H2O = 3',5'-cyclic GMP(out) + ADP + phosphate + H(+)
Gene Ontology function: GO:1905948 ABC-type 3',5'-cyclic GMP transmembrane transporter activity
